iAM_Pk459: Glycolysis/Gluconeogenesis/Entner-Doudoroff pathway
Organism: Plasmodium knowlesi strain H
1 reaction and 1 gene.
The model file names no subsystems; reactions are grouped by the subsystem or pathway that their identifiers have in BiGG, VMH, KEGG or MetaCyc, so a group may be only a fragment of its pathway.

reaction | equation | compartment | EC | gene rule | PMID
PYK_h: Pyruvate kinase, chloroplast | ADP + H+ + Phosphoenolpyruvate -> ATP + Pyruvate | chloroplast | 2.7.1.40 | PKNH_0621600 | -